One subsystem of Irani2015 - Genome-scale metabolic model of P.pastoris N-glycosylation (BioModels BIOMD0000001096), a genome-scale metabolic model of Komagataella pastoris: 11 reactions and 14 genes.

1. ATP:D-mannose 6-phosphotransferase
   ATP_C10H16N5O13P3 + D-Mannose_C6H12O6 => ADP_C10H15N5O10P2 + D-Mannose 6-phosphate_C6H13O9P  (cytosol)
   Genes: (PAS_chr3_1192) or (PAS_chr4_0624) or (PAS_chr1-4_0447) or (PAS_chr1-4_0561)

2. D-mannose-6-phosphate aldose-ketose-isomerase
   D-Mannose 6-phosphate_C6H13O9P <=> beta-D-Fructose 6-phosphate_C6H13O9P  (cytosol)
   Genes: (PAS_chr3_1115) or (PAS_chr2-2_0049)

3. D-sorbitol-6-phosphate:NAD+ 2-oxidoreductase
   NAD+_C21H27N7O14P2 + D-Sorbitol 6-phosphate_C6H15O9P <=> beta-D-Fructose 6-phosphate_C6H13O9P + NADH_C21H29N7O14P2 + H+_H  (cytosol)
   Genes: PAS_chr1-1_0490

4. ATP:D-fructose-6-phosphate 2-phosphotransferase
   ATP_C10H16N5O13P3 + beta-D-Fructose 6-phosphate_C6H13O9P => ADP_C10H15N5O10P2 + beta-D-Fructose 2,6-bisphosphate_C6H14O12P2  (cytosol)
   Genes: (PAS_chr2-1_0110) or (PAS_chr2-1_0870) or (PAS_chr2-2_0060) or (PAS_chr4_0266)

5. D-Fructose-2,6-bisphosphate 2-phosphohydrolase
   H2O_H2O + beta-D-Fructose 2,6-bisphosphate_C6H14O12P2 => Orthophosphate_H3O4P + beta-D-Fructose 6-phosphate_C6H13O9P  (cytosol)
   Genes: PAS_chr2-1_0870

6. GDP:D-mannose-1-phosphate guanylyltransferase
   GDP_C10H15N5O11P2 + D-Mannose 1-phosphate_C6H13O9P <=> Orthophosphate_H3O4P + GDP-mannose_C16H25N5O16P2  (cytosol)
   Genes: (PAS_chr2-1_0093) or (PAS_chr3_0870)

7. D-Mannose 6-phosphate 1,6-phosphomutase
   D-Mannose 6-phosphate_C6H13O9P <=> D-Mannose 1-phosphate_C6H13O9P  (cytosol)
   Genes: PAS_chr2-2_0053

8. GTP:alpha-D-mannose-1-phosphate guanylyltransferase
   GTP_C10H16N5O14P3 + D-Mannose 1-phosphate_C6H13O9P => Diphosphate_H4O7P2 + GDP-mannose_C16H25N5O16P2  (cytosol)
   Genes: (PAS_chr2-1_0093) or (PAS_chr3_0870)

9. D-Glucitol:NAD+ 2-oxidoreductase
   ATP_C10H16N5O13P3 + D-Sorbitol_C6H14O6 => ADP_C10H15N5O10P2 + D-Sorbitol 6-phosphate_C6H15O9P  (cytosol)
   Genes: (PAS_chr3_1192) or (PAS_chr4_0624) or (PAS_chr1-4_0447) or (PAS_chr1-4_0561)

10. mannitol dehydrogenase
   NAD+_C21H27N7O14P2 + Mannitol_C6H14O6 => NADH_C21H29N7O14P2 + H+_H + beta-D-Fructose_C6H12O6  (cytosol)

11. ATP:D-fructose 6-phosphotransferase
   ATP_C10H16N5O13P3 + beta-D-Fructose_C6H12O6 => ADP_C10H15N5O10P2 + beta-D-Fructose 6-phosphate_C6H13O9P  (cytosol)
   Genes: (PAS_chr3_1192) or (PAS_chr4_0624) or (PAS_chr1-4_0447) or (PAS_chr1-4_0561)

Genes: PAS_chr1-1_0490, PAS_chr3_1192, PAS_chr4_0624, PAS_chr1-4_0447, PAS_chr1-4_0561, PAS_chr2-1_0110, PAS_chr2-1_0870, PAS_chr2-2_0060, PAS_chr4_0266, PAS_chr2-1_0093, PAS_chr3_0870, PAS_chr3_1115, PAS_chr2-2_0049, PAS_chr2-2_0053

Subsystem: Fructose and mannose metabolism